Class: ion channel

Ligands:
- Endogenous: Ca2+ (inhibitor, non-selective; human; blocked by raising external Ca2+)
- Approved drug: flufenamic acid (inhibitor, non-selective; human)
- carbenoxolone (inhibitor, non-selective; human)
- octanol (inhibitor, non-selective; human)

Target: Cx45
Family: Connexins and Pannexins
Genes: human GJC1; mouse Gjc1; rat Gjc1